Enzyme: stk11
Organism: Xenopus laevis
Source: iPTMnet
Note: the organism is that of the substrates

Substrates (phosphorylation sites) (1):
- stk11.L (serine/threonine kinase 11 L homeolog): T192 (UniProt); PMID 8662877
